MNXR160680: reaction in the MetaNetX namespace

Reaction: Phosphonoacetate + H2O = acetate + phosphate
Not balanced or not checked.

The same reaction in each source database:
- BiGG PHHL: Acetate + 3 H+ + Phosphate = H2O H2O + Phosphonoacetate
